Gpt2 (MGI:MGI:1915391)
GO-CAM causal activity model. Organism: Mus musculus.

Other statements:
- Gpt2 (located in mitochondrion) [high throughput direct assay: PMID 18614015]